Relations of Homo sapiens EXPH5 in Comparative Toxicogenomics Database, through Pathway Commons
This database curates links between chemicals and genes. Its gene-to-gene pairs are inferred by rule, often only because both genes are linked to the same chemical, so the cited papers may not show a direct effect.

EXPH5 has its expression controlled by NOG [PMID 27188386].
EXPH5 is affected by (-)-epigallocatechin 3-gallate [PMID 22079256]; 3,3',4,4',5-pentachlorobiphenyl [PMID 19692669]; 4,4'-sulfonyldiphenol [PMID 31601247]; BKM120 [PMID 36139627]; CGP 52608 [PMID 28238834]; Lactic Acid [PMID 30851411]; N(alpha)-methyl-L-tryptophan [PMID 31054353]; aflatoxin B1 [PMID 27153756]; aldehyde [PMID 25014914]; all-trans-retinoic acid [PMID 21934132, 33167477]; benzo[a]pyrene [PMID 27901495]; benzo[a]pyrene diol epoxide I [PMID 20018196, 20382639]; bis(2-ethylhexyl) phthalate [PMID 31163220]; bisphenol A [PMID 31601247]; butanal [PMID 26079696]; chromium(6+) [PMID 30690063]; cisplatin [PMID 27392435]; cyclosporin A [PMID 20106945, 27989131]; dorsomorphin [PMID 27188386]; enniatin [PMID 36016515]; entinostat [PMID 27188386]; fulvestrant [PMID 31601247]; nickel sulfate [PMID 22714537]; paracetamol [PMID 26690555]; pentanal [PMID 26079696].
EXPH5 is affected by phenylmercury acetate [PMID 26272509, 27188386]; potassium chromate [PMID 22079256, 22714537]; propanal [PMID 26079696]; silicon dioxide [PMID 25895662]; sodium arsenite [PMID 22714537, 34032870, 37682722]; sotorasib [PMID 36139627]; trametinib [PMID 36139627]; trichostatin A [PMID 24935251, 26705709]; triclosan [PMID 30510588]; valproic acid [PMID 23179753, 24383497, 24935251, 25979313, 26272509, 27188386 and 2 more]; vorinostat [PMID 27188386].
EXPH5 is in a complex with RORA.